Organism: Conus geographus
Specific function: Acts as an agonist of neurotensin receptors. It binds to human neurotensin type 1 receptor (NTSR1), rat neurotensin types 1 and 2 receptors (NTSR1/NTSR2) and mouse neurotensin type 3 receptor (SORT1).

Associated metabolites
Neurotensin

Gene Ontology
Cellular component: extracellular region
Molecular function: toxin activity

References
PMID 10318778, PMID 12507705

Protein: Contulakin-G (UniProt Q9XYR5, HMDBP13983); also called CGX-1160